MNXR106403: FORMATE-DEHYDROGENASE-NADP+-RXN

Reaction: CO2 (MNXM13) + NADPH (MNXM738702) = formate (MNXM39) + NADP(+) (MNXM5)
Mass and charge balanced.
Compounds:
- CO2 (MNXM13; chebi:16526), CO2, charge 0, SMILES O=C=O
- NADPH (MNXM738702; chebi:57783), C21H26N7O17P3, charge -4, SMILES NC(=O)C1=CN([C@@H]2O[C@H](COP(=O)([O-])OP(=O)([O-])OC[C@H]3O[C@@H](N4C=NC5=C4N=CN=C5N)[C@H](OP(=O)([O-])[O-])[C@@H]3O)[C@@H](O)[C@H]2O)C=CC1
- formate (MNXM39; chebi:15740), CHO2, charge -1, SMILES [H]C(=O)[O-]
- NADP(+) (MNXM5; chebi:58349), C21H25N7O17P3, charge -3, SMILES NC(=O)C1=CC=C[N+]([C@@H]2O[C@H](COP(=O)([O-])OP(=O)([O-])OC[C@H]3O[C@@H](N4C=NC5=C4N=CN=C5N)[C@H](OP(=O)([O-])[O-])[C@@H]3O)[C@@H](O)[C@H]2O)=C1
EC numbers: 1.17.1.10 (formate dehydrogenase (NADP(+))); 1.2.1.43 (Transferred entry: 1.17.1.10)

The same reaction in each source database:
- BiGG FDH6r (FORMATE-DEHYDROGENASE-NADP+-RXN): CO2 CO2 + Nicotinamide adenine dinucleotide phosphate - reduced = Formate + Nicotinamide adenine dinucleotide phosphate
- KEGG R00134 (formate:NADP+ oxidoreductase): Formate + NADP+ <=> CO2 + NADPH + H+
- MetaCyc FORMATE-DEHYDROGENASE-NADP+-RXN: formate + NADP+ <=> CO2 + NADPH
- Rhea 12000: formate + NADP(+) = CO2 + NADPH
- ModelSEED rxn00103 (formate:NADP+ oxidoreductase; Formate dehydrogenase (NADP+); Formate:NADP+ oxidoreductase; NADP-dependent formate dehydrogenase; R00134; formate dehydrogenase (NADP); formate dehydrogenase (NADP+)): NADP + Formate = NADPH + CO2
- ModelSEED rxn33750 (Formate dehydrogenase (NADP+); Formate:NADP+ oxidoreductase; NADP-dependent formate dehydrogenase; formate dehydrogenase (NADP); formate dehydrogenase (NADP+); formate:NADP+ oxidoreductase; rxn296_r): NADPH + CO2 = NADP + Formate
